Glycine, serine and threonine metabolism (pathway)

ModelSEED model template for microbial. Each reaction is followed by the functional roles that bring it into a model.

H2O + Glycine + 2 Cytochrome c3+ <=> NH3 + Glyoxalate + 2 Cytochrome c2+ (rxn00267; conditional)
Glyoxalate + L-Serine <=> Glycine + Hydroxypyruvate (rxn00424; conditional)
Pyruvate + L-Serine <=> L-Alanine + Hydroxypyruvate (rxn00422; conditional)
  requires: L-alanine:glyoxylate aminotransferase (EC 2.6.1.44) AND Serine--pyruvate aminotransferase (EC 2.6.1.51)
NAD + Glycerate <=> NADH + H+ + Hydroxypyruvate (rxn01011; conditional)
  requires: Hydroxypyruvate reductase, putative (EC 1.1.1.81) OR Hydroxypyruvate reductase (EC 1.1.1.81) OR glyoxylate reductase (EC 1.1.1.26) OR glycerate dehydrogenase (EC 1.1.1.29) OR hydroxypyruvate reductase (EC 1.1.1.81)
NADP + Glycerate <=> NADPH + H+ + Hydroxypyruvate (rxn01013; conditional)
  requires: Hydroxypyruvate reductase, putative (EC 1.1.1.81) OR Hydroxypyruvate reductase (EC 1.1.1.81) OR glyoxylate reductase (NADP+) (EC 1.1.1.79) OR hydroxypyruvate reductase (EC 1.1.1.81)
H2O + O2 + Glycine => NH3 + H2O2 + Glyoxalate (rxn00269; conditional)
  requires: Glycine oxidase ThiO (EC 1.4.3.19)
2-Oxoglutarate + Glycine <=> L-Glutamate + Glyoxalate (rxn00275; conditional)
L-Glutamate + L-Aspartate4-semialdehyde <=> 2-Oxoglutarate + L-2,4-Diaminobutyrate (rxn04786; conditional)
2-Oxoglutarate + phosphoserine <=> L-Glutamate + 3-Phosphonooxypyruvate (rxn02914; conditional)
  requires: Phosphoserine aminotransferase (EC 2.6.1.52) OR Phosphoserine aminotransferase, putative (EC 2.6.1.52)
NAD + 3-Phosphoglycerate <=> NADH + H+ + 3-Phosphonooxypyruvate (rxn01101; conditional)
  requires: D-3-phosphoglycerate dehydrogenase (EC 1.1.1.95) OR phosphoglycerate dehydrogenase (EC 1.1.1.95)
S-Adenosyl-L-methionine + Glycine <=> S-Adenosyl-homocysteine + H+ + Sarcosine (rxn00270; conditional)
H2O + O2 + Sarcosine => H2O2 + Glycine + Formaldehyde (rxn00433; conditional)
  requires: Sarcosine oxidase beta subunit (EC 1.5.3.1) AND Sarcosine oxidase alpha subunit (EC 1.5.3.1)
Acetyl-CoA + Glycine <=> CoA + L-2-Amino-acetoacetate (rxn00274; conditional)
  requires: 2-amino-3-ketobutyrate coenzyme A ligase (EC 2.3.1.29)
NAD + L-Threonine <=> NADH + H+ + L-2-Amino-acetoacetate (rxn01068; conditional)
  requires: L-threonine 3-dehydrogenase (EC 1.1.1.103)
Glycine + L-Arginine <=> Ornithine + Glycocyamine (rxn00404; conditional)
H2O + phosphoserine => Phosphate + L-Serine (rxn00420; conditional)
  requires: Phosphoserine phosphatase rsbX (EC 3.1.3.3) OR Phosphoserine phosphatase (EC 3.1.3.3)
L-Serine => NH3 + Pyruvate (rxn00165; conditional)
  requires: L-serine dehydratase 1 (EC 4.3.1.17) OR L-serine dehydratase (EC 4.3.1.17) OR (L-serine dehydratase, beta subunit (EC 4.3.1.17) AND L-serine dehydratase, alpha subunit (EC 4.3.1.17))
Glycine + H+ + Succinyl-CoA => CoA + CO2 + 5-Aminolevulinate (rxn00599; conditional)
  requires: 5-aminolevulinate synthase (EC 2.3.1.37)
H2O + Cystathionine => NH3 + L-Cysteine + 2-Oxobutyrate (rxn00742; conditional)
  requires: Cystathionine gamma-lyase (EC 4.4.1.1)
L-Serine + H+ + H2S <=> H2O + L-Cysteine (rxn05909; conditional)
  requires: cystathionine beta-synthase (EC 4.2.1.22)
H2O + L-Cystathionine => NH3 + L-Cysteine + 2-Oxobutyrate (rxn30633; gapfilling)
O2 + Choline => H2O2 + Betaine aldehyde (rxn00752; conditional)
  requires: choline oxidase (EC 1.1.3.17)
H2O + NAD + Betaine aldehyde => NADH + 2 H+ + BET (rxn01867; conditional)
  requires: Betaine aldehyde dehydrogenase (EC 1.2.1.8)
Homocysteine + BET => L-Methionine + Dimethylglycine (rxn02028; conditional)
  requires: Betaine--homocysteine S-methyltransferase (EC 2.1.1.5)
H2O + Creatine <=> Urea + Sarcosine (rxn01142; conditional)
ATP + L-Homoserine <=> ADP + H+ + O-Phospho-L-homoserine (rxn01300; conditional)
  requires: Homoserine kinase (EC 2.7.1.39)
H2O + O-Phospho-L-homoserine => Phosphate + L-Threonine (rxn01069; conditional)
  requires: Threonine synthase (EC 4.2.3.1)
L-Threonine <=> Glycine + Acetaldehyde (rxn00541; conditional)
  requires: Low-specificity L-threonine aldolase (EC 4.1.2.5)
L-Allothreonine <=> Glycine + Acetaldehyde (rxn04142; conditional)
NAD + L-Homoserine <=> NADH + H+ + L-Aspartate4-semialdehyde (rxn01301; conditional)
  requires: Homoserine dehydrogenase (EC 1.1.1.3) OR homoserine dehydrogenase (EC 1.1.1.3)
NADPH + H+ + 4-Phospho-L-aspartate => NADP + Phosphate + L-Aspartate4-semialdehyde (rxn01643; conditional)
  requires: Aspartate-semialdehyde dehydrogenase (EC 1.2.1.11) OR aspartate-semialdehyde dehydrogenase (EC 1.2.1.11)
ATP + L-Aspartate <=> ADP + 4-Phospho-L-aspartate (rxn00337; conditional)
  requires: Aspartokinase (EC 2.7.2.4)
NADP + L-Homoserine <=> NADPH + H+ + L-Aspartate4-semialdehyde (rxn01302; conditional)
  requires: Homoserine dehydrogenase (EC 1.1.1.3) OR homoserine dehydrogenase (EC 1.1.1.3)
H2O + NAD + L-Aspartate4-semialdehyde <=> NADH + L-Aspartate + 2 H+ (rxn16646; conditional)
S-Adenosyl-L-methionine + Glycocyamine <=> S-Adenosyl-homocysteine + H+ + Creatine (rxn01373; conditional)
NAD + 1-Aminopropan-2-ol <=> NADH + H+ + Aminoacetone (rxn02667; conditional)
  requires: (R)-aminopropanol dehydrogenase (EC 1.1.1.75)
H2O + O2 + Aminoacetone => NH3 + H2O2 + 2-Oxopropanal (rxn01833; conditional)
  requires: Amiloride-sensitive amine oxidase [copper-containing] precursor (EC 1.4.3.21) OR Monoamine oxidase (1.4.3.4) OR monoamine oxidase (EC 1.4.3.4)
N-gamma-Acetyldiaminobutyrate <=> H2O + Ectoine (rxn04788; conditional)
Acetyl-CoA + L-2,4-Diaminobutyrate <=> CoA + H+ + N-gamma-Acetyldiaminobutyrate (rxn04787; conditional)
NAD + Choline <=> NADH + H+ + Betaine aldehyde (rxn10770; conditional)
  requires: Choline dehydrogenase (EC 1.1.99.1) OR alcohol dehydrogenase (EC 1.1.1.1)
H2O + NADP + Betaine aldehyde => NADPH + 2 H+ + BET (rxn01868; conditional)
  requires: Betaine aldehyde dehydrogenase (EC 1.2.1.8)
NADP + Choline <=> NADPH + H+ + Betaine aldehyde (rxn12191; conditional)
  requires: alcohol dehydrogenase (EC 1.1.1.1)
H2O + O2 + Betaine aldehyde <=> H2O2 + H+ + BET (rxn11743; conditional)
  requires: choline oxidase (EC 1.1.3.17)
H2O + Ectoine => N-alpha-Acetyl-L-2,4-diaminobutyrate (rxn16641; gapfilling)
H2O + N-alpha-Acetyl-L-2,4-diaminobutyrate <=> Acetate + L-2,4-Diaminobutyrate (rxn16642; conditional)
H+ + L-2,4-Diaminobutyrate <=> CO2 + 1,3-Propanediamine (rxn07465; conditional)
D-Serine => NH3 + Pyruvate (rxn00166; conditional)
  requires: D-serine dehydratase (EC 4.3.1.18) OR D-serine ammonia-lyase (EC 4.3.1.18)
L-Serine <=> D-Serine (rxn00425; conditional)
D-Serine + D-Arginine => D-Ornithine + D-Lombricine (rxn15372; gapfilling)
ATP + D-Lombricine <=> ADP + H+ + N-Phospho-D-lombricine (rxn02620; conditional)
H2O + Glycine + 5-10-Methylenetetrahydrofolate <=> L-Serine + Tetrahydrofolate (rxn00692; conditional)
  requires: Serine hydroxymethyltransferase (EC 2.1.2.1)
Tetrahydrofolate + S-Aminomethyldihydrolipoylprotein => NH3 + 5-10-Methylenetetrahydrofolate + Dihydrolipolprotein (rxn06600; conditional)
  requires: Glycine cleavage system H protein AND Aminomethyltransferase (glycine cleavage system T protein) (EC 2.1.2.10)
NAD + Dihydrolipolprotein <=> NADH + H+ + Lipoylprotein (rxn06493; conditional)
  requires: Dihydrolipoamide dehydrogenase (EC 1.8.1.4) OR (Glycine dehydrogenase [decarboxylating] (glycine cleavage system P protein) (EC 1.4.4.2) AND Glycine cleavage system H protein) OR (Glycine dehydrogenase [decarboxylating] (glycine cleavage system P2 protein) (EC 1.4.4.2) AND Glycine dehydrogenase [decarboxylating] (glycine cleavage system P1 protein) (EC 1.4.4.2) AND Glycine cleavage system H protein)
Glycine + H+ + Lipoylprotein => CO2 + S-Aminomethyldihydrolipoylprotein (rxn06377; conditional)
  requires: Glycine dehydrogenase [decarboxylating] (glycine cleavage system P protein) (EC 1.4.4.2) OR Glycine dehydrogenase [decarboxylating] (glycine cleavage system P2 protein) (EC 1.4.4.2) OR Glycine dehydrogenase [decarboxylating] (glycine cleavage system P1 protein) (EC 1.4.4.2)
L-Threonine => NH3 + 2-Oxobutyrate (rxn00737; conditional)
  requires: Threonine dehydratase, catabolic (EC 4.3.1.19) OR Threonine dehydratase biosynthetic (EC 4.3.1.19) OR Threonine dehydratase (EC 4.3.1.19) OR L-serine dehydratase 1 (EC 4.3.1.17)
H2O + 3-Phosphoglycerate <=> Phosphate + Glycerate (rxn01099; conditional)
ATP + Glycerate <=> ADP + H+ + 3-Phosphoglycerate (rxn01102; conditional)
  requires: D-glycerate 2-kinase (EC 2.7.1.-) OR Glycerate kinase (EC 2.7.1.31)
2-Phospho-D-glycerate <=> 3-Phosphoglycerate (rxn01106; conditional)
  requires: Phosphoglycerate mutase (EC 5.4.2.1) OR 2,3-bisphosphoglycerate-independent phosphoglycerate mutase (EC 5.4.2.1) OR 2,3-bisphosphoglycerate-independent phosphoglycerate mutase, archaeal type (EC 5.4.2.1)
O2 + 2-Oxoglutarate + Ectoine <=> CO2 + Succinate + 5-Hydroxyectoine (rxn07840; conditional)
ATP + Glycerate <=> ADP + H+ + 2-Phospho-D-glycerate (rxn08647; conditional)
L-Serine + Homocysteine <=> H2O + L-Cystathionine (rxn15167; conditional)
  requires: cystathionine beta-synthase (EC 4.2.1.22)